L-methionine biosynthesis via salvage pathway in Shewanella baltica (strain OS195)

Class: Amino-acid biosynthesis

Sub-pathway: S-methyl-5-thio-alpha-D-ribose 1-phosphate from S-methyl-5'-thioadenosine (hydrolase route)
Step 1 of 2: 5'-methylthioadenosine/S-adenosylhomocysteine nucleosidase, gene mtnN (Sbal195_1253), UniProt A9L5L1, EC 3.2.2.9
  S-adenosyl-L-homocysteine + H2O = S-(5-deoxy-D-ribos-5-yl)-L-homocysteine + adenine [RHEA:17805]
  S-methyl-5'-thioadenosine + H2O = 5-(methylsulfanyl)-D-ribose + adenine [RHEA:13617]
  5'-deoxyadenosine + H2O => 5-deoxy-D-ribose + adenine [RHEA:29859]
  Function: Catalyzes the irreversible cleavage of the glycosidic bond in both 5'-methylthioadenosine (MTA) and S-adenosylhomocysteine (SAH/AdoHcy) to adenine and the corresponding thioribose, 5'-methylthioribose and S-ribosylhomocysteine, respectively. Also cleaves 5'-deoxyadenosine, a toxic by-product of radical S-adenosylmethionine (SAM) enzymes, into 5-deoxyribose and adenine.
  Evidence for the pathway: by sequence model

Sub-pathway: L-methionine from S-methyl-5-thio-alpha-D-ribose 1-phosphate
Step 3 of 6: Enolase-phosphatase E1, gene mtnC (Sbal195_0091), UniProt A9KV69, EC 3.1.3.77
  5-methylsulfanyl-2,3-dioxopentyl phosphate + H2O = 1,2-dihydroxy-5-(methylsulfanyl)pent-1-en-3-one + phosphate [RHEA:21700]
  Cofactors: Mg(2+)
  Evidence for the pathway: by sequence model
Step 4 of 6: Enolase-phosphatase E1, gene mtnC (Sbal195_0091), UniProt A9KV69, EC 3.1.3.77
  5-methylsulfanyl-2,3-dioxopentyl phosphate + H2O = 1,2-dihydroxy-5-(methylsulfanyl)pent-1-en-3-one + phosphate [RHEA:21700]
  Cofactors: Mg(2+)
  Function: Bifunctional enzyme that catalyzes the enolization of 2,3-diketo-5-methylthiopentyl-1-phosphate (DK-MTP-1-P) into the intermediate 2-hydroxy-3-keto-5-methylthiopentenyl-1-phosphate (HK-MTPenyl-1-P), which is then dephosphorylated to form the acireductone 1,2-dihydroxy-3-keto-5-methylthiopentene (DHK-MTPene).
  Evidence for the pathway: by sequence model
